Regulator: HEY1 (hes related family bHLH transcription factor with YRPW motif 1)
Species: Homo sapiens
Database: CollecTRI2
Regulator class: DNA-binding transcription factor
Content: signed links from curated resources and from text mining of abstracts (ExTRI2); counts in brackets are statements of an increase or a decrease

Activated targets (25):
- ACVR1 (activin A receptor type 1): ExTRI2; PMID 24047559
- BGLAP (bone gamma-carboxyglutamate protein): ExTRI2; PMID 27281870
- CD44 (CD44 molecule (IN blood group)): ExTRI2; PMID 15107403
- CDKN1A (cyclin dependent kinase inhibitor 1A): ExTRI2 (2 up, 0 down); PMID 18757425
- DSPP (dentin sialophosphoprotein): ExTRI2 (2 up, 0 down); PMID 29138798
- FN1 (fibronectin 1): ExTRI2; PMID 29146722
- GRB2 (growth factor receptor bound protein 2): ExTRI2; PMID 34729100
- MIR4713 (microRNA 4713): ExTRI2; PMID 35401881
- MMP9 (matrix metallopeptidase 9): ExTRI2 (4 up, 0 down); PMID 25742474, 24931473
- MYOD1 (myogenic differentiation 1): ExTRI2; PMID 19917614
- NCOA2 (nuclear receptor coactivator 2): ExTRI2; PMID 37212282
- NFE2L2 (NFE2 like bZIP transcription factor 2): ExTRI2; PMID 26418810
- NOTCH3 (notch receptor 3): ExTRI2 (3 up, 0 down); PMID 35316462, 18757425
- NPY1R (neuropeptide Y receptor Y1): ExTRI2; PMID 35401881
- NRP1 (neuropilin 1): ExTRI2; PMID 15107403
- OCLN (occludin): TRRUST, GEREDB (2 up, 0 down); PMID 17028039
- PDGFB (platelet derived growth factor subunit B): ExTRI2; PMID 35342947
- PDGFRA (platelet derived growth factor receptor alpha): ExTRI2; PMID 35342947
- PSMD14 (proteasome 26S subunit, non-ATPase 14): ExTRI2; PMID 35761814
- RUNX2 (RUNX family transcription factor 2): ExTRI2, GEREDB (3 up, 2 down); PMID 18986983, 15178686, 27281870
- SOX2 (SRY-box transcription factor 2): ExTRI2 (2 up, 0 down); PMID 29146722, 33491747
- SOX9 (SRY-box transcription factor 9): ExTRI2, GOA (2 up, 0 down); PMID 37212282
- TNC (tenascin C): ExTRI2; PMID 34845375
- TP53 (tumor protein p53): ExTRI2 (13 up, 1 down); PMID 27129302, 22983008, 18757425, 19802006, 28782861, 25281719, 14990790
- VIM (vimentin): ExTRI2 (3 up, 0 down); PMID 36396748, 29146722

Repressed targets (50):
- MEF2C (myocyte enhancer factor 2C): ExTRI2, SIGNOR (1 up, 4 down); PMID 19917614, 34647690
- ACTA2 (actin alpha 2, smooth muscle): TRRUST; PMID 18239137
- EFNB2 (ephrin B2): ExTRI2 (1 up, 1 down); PMID 15107403, 16430858
- GATA6 (GATA binding protein 6): TRRUST; PMID 16199874
- NR2F2 (nuclear receptor subfamily 2 group F member 2): ExTRI2; PMID 20351309
- MDM2 (MDM2 proto-oncogene): ExTRI2, NTNU Curated (0 up, 2 down); PMID 14990790
- GATA1 (GATA binding protein 1): ExTRI2 (0 up, 5 down); PMID 15314183, 25987232, 24982425, 24180487
- IDE (insulin degrading enzyme): ExTRI2 (0 up, 2 down); PMID 22036964
- CBFA2T3 (CBFA2/RUNX1 partner transcriptional co-repressor 3): ExTRI2; PMID 22443175
- NPPA (natriuretic peptide A): ExTRI2; PMID 16199874
- IL6 (interleukin 6): ExTRI2, GEREDB (0 up, 2 down); PMID 18976936
- USP11 (ubiquitin specific peptidase 11): ExTRI2 (0 up, 3 down); PMID 24487962
- IRX3 (iroquois homeobox 3): ExTRI2; PMID 25512384
- CTSF (cathepsin F): ExTRI2 (1 up, 2 down); PMID 33236952
- CYP26B1 (cytochrome P450 family 26 subfamily B member 1): ExTRI2; PMID 30991836
- ATOH1 (atonal bHLH transcription factor 1): ExTRI2; PMID 37681879
- AR (androgen receptor): ExTRI2 (0 up, 2 down); PMID 19802006, 17073766
- GATA4 (GATA binding protein 4): TRRUST; PMID 16199874
- ACAN (aggrecan): ExTRI2, GEREDB (0 up, 2 down); PMID 18759300
- EPHB4 (EPH receptor B4): ExTRI2; PMID 16430858
- TBX2 (T-box transcription factor 2): ExTRI2 (0 up, 3 down); PMID 17259303
- CDH1 (cadherin 1): ExTRI2 (0 up, 3 down); PMID 36396748, 29146722
- PROX1 (prospero homeobox 1): ExTRI2, TRRUST (0 up, 2 down); PMID 22719258
- WNT2 (Wnt family member 2): ExTRI2; PMID 30791958
- NFATC1 (nuclear factor of activated T cells 1): ExTRI2, NTNU Curated (0 up, 6 down); PMID 22457635, 35864959
- BMP2 (bone morphogenetic protein 2): ExTRI2, TRRUST (0 up, 2 down); PMID 21945409
- KDR (kinase insert domain receptor): ExTRI2, TRRUST, GEREDB, DoRothEA_A (0 up, 10 down); PMID 16782059, 17028039, 18694572, 11069914, 16643725, 16318757, 12453432
- OLIG2 (oligodendrocyte transcription factor 2): ExTRI2; PMID 24425046
- SIRT1 (sirtuin 1): ExTRI2; PMID 25281719
- PTF1A (pancreas associated transcription factor 1a): ExTRI2; PMID 20807526
- PINK1 (PTEN induced kinase 1): ExTRI2; PMID 31819034
- FOXL2 (forkhead box L2): ExTRI2; PMID 21730020
- IL12A (interleukin 12A): ExTRI2; PMID 21402701
- MIR223 (microRNA 223): ExTRI2; PMID 26838552
- IL12B (interleukin 12B): ExTRI2; PMID 18976936
- TWIST1 (twist family bHLH transcription factor 1): ExTRI2 (1 up, 1 down); PMID 26801977, 29146722
- CDKN1C (cyclin dependent kinase inhibitor 1C): ExTRI2, NTNU Curated, Pavlidis2021 (0 up, 4 down); PMID 25005473, 17709399
- SNAI2 (snail family transcriptional repressor 2): ExTRI2; PMID 26801977
- SPP1 (secreted phosphoprotein 1): ExTRI2, GOA (1 up, 4 down); PMID 31550547, 27281870
- CORO1A (coronin 1A): ExTRI2; PMID 25005473
- PML (PML nuclear body scaffold): ExTRI2 (0 up, 2 down); PMID 24487962
- GFAP (glial fibrillary acidic protein): ExTRI2; PMID 30195713
- SLC6A3 (solute carrier family 6 member 3): ExTRI2, GEREDB (1 up, 6 down); PMID 16998899, 15749835, 24431082, 22819977, 21290414
- PTEN (phosphatase and tensin homolog): ExTRI2; PMID 33750924
- GDNF (glial cell derived neurotrophic factor): ExTRI2; PMID 28051360
- COL2A1 (collagen type II alpha 1 chain): ExTRI2, HTRI, GEREDB (0 up, 3 down); PMID 18759300
- SOST (sclerostin): ExTRI2, NTNU Curated (0 up, 2 down); PMID 21890009
- ID1 (inhibitor of DNA binding 1): ExTRI2, GEREDB (0 up, 2 down); PMID 14739937
- MYOG (myogenin): ExTRI2, SIGNOR (1 up, 4 down); PMID 19917614, 11279181
- ACY1 (aminoacylase 1): ExTRI2; PMID 34002044

Targets with no sign in the literature, given a negative sign by the database's default rules (7):
- ANGPT1 (angiopoietin 1): ExTRI2; PMID 16643725
- SLPI (secretory leukocyte peptidase inhibitor): ExTRI2; PMID 16643725
- NKX2-1 (NK2 homeobox 1): ExTRI2; PMID 23637834
- FBXO45 (F-box protein 45): ExTRI2; PMID 32655893
- BMP4 (bone morphogenetic protein 4): ExTRI2; PMID 34908869
- GDF11 (growth differentiation factor 11): ExTRI2; PMID 34510201
- NOTCH1 (notch receptor 1): ExTRI2; PMID 32025208
